Curated chemical-gene interactions, Comparative Toxicogenomics Database
Organism: Homo sapiens

Effects on cell and tissue processes:
- the compound analog affects cellular response to fluoride, in Intestine, Small, Epithelial Cells, Cell Line (PMID 37433353)
- [the compound analog affects cellular response to fluoride] which results in decreased uptake of Fluorides, in Intestine, Small, Epithelial Cells, Cell Line (PMID 37433353)
- the compound analog results in increased fluoride export across plasma membrane, in Intestine, Small, Epithelial Cells, Cell Line (PMID 37433353)
- the compound analog affects microvillus organization, in Intestine, Small, Epithelial Cells, Cell Line (PMID 37433353)

Compound: theaflavine gallate (MeSH C088983)
